Receptor: SEMA6D
Organism: Homo sapiens
Protein name: Semaphorin-6D

Ligands in cell-cell communication lists:
1. KDR (Vascular endothelial growth factor receptor 2): listed by Baccin 2019 (via LIANA), OmniPath ligrecextra; most lists have ligand and receptor the other way round
2. PLXNA1 (Plexin-A1): listed by Baccin 2019 (via LIANA), OmniPath ligrecextra; most lists have ligand and receptor the other way round; PMID 14977921
3. TREM2 (Triggering receptor expressed on myeloid cells 2): listed by Baccin 2019 (via LIANA), OmniPath ligrecextra; most lists have ligand and receptor the other way round
4. TYROBP (TYRO protein tyrosine kinase-binding protein): listed by Baccin 2019 (via LIANA), OmniPath ligrecextra; most lists have ligand and receptor the other way round